Chang2011_MetabolicNetworkReconstruction_ChlamydomonasReinhardtii (BioModels MODEL1106200000): Transport, flagella
Organism: Chlamydomonas reinhardtii
7 reactions and 6 genes.

1. NADPH transport, flagella (NADPHtf)
   Nicotinamide adenine dinucleotide phosphate - reduced [cytosol] <-> Nicotinamide adenine dinucleotide phosphate - reduced [flagellum]

2. NADP transport, flagella (NADPtf)
   Nicotinamide adenine dinucleotide phosphate [cytosol] <-> Nicotinamide adenine dinucleotide phosphate [flagellum]

3. oxaloacetate transport via diffusion, flagellum (OAAtf), EC 5.3.2.2
   Oxaloacetate [cytosol] <-> Oxaloacetate [flagellum]

4. fdp transport, flagellar (FDPtf)
   beta-D-Fructose 1,6-bisphosphate [cytosol] <-> beta-D-Fructose 1,6-bisphosphate [flagellum]

5. H2O periplasm transport (H2Otf)
   H2O [cytosol] <-> H2O [flagellum]
   Genes: CRv4_Au5.s12.g4049.t1 or CRv4_Au5.s17.g7269.t1

6. Phosphate transport, periplasm (PItf)
   H+ [cytosol] + Phosphate [cytosol] <-> H+ [flagellum] + Phosphate [flagellum]
   Genes: CRv4_Au5.s16.g6787.t1 or CRv4_Au5.s16.g6789.t1 or CRv4_Au5.s2.g8307.t1 or CRv4_Au5.s2.g9694.t1

7. pyruvate transport by free diffusion, flagellar (PYRtf)
   Pyruvate [cytosol] <-> Pyruvate [flagellum]

Genes: CRv4_Au5.s12.g4049.t1, CRv4_Au5.s17.g7269.t1, CRv4_Au5.s16.g6787.t1, CRv4_Au5.s16.g6789.t1, CRv4_Au5.s2.g8307.t1, CRv4_Au5.s2.g9694.t1